Glycosphingolipids (cpd27190) in ModelSEED biochemistry

formula C4H6NO3R3, charge 0; SMILES *OC[C@H](NC(*)=O)[C@@H](*)O

Synonyms: a gala-series glycosphingolipid; a ganglio-series glycosphingolipid; a globo-series glycosphingolipid; a glycosphingolipid; a mollu-series glycosphingolipid; a muco-series glycosphingolipid; a neogala-series glycosphingolipid; a neolacto-series glycosphingolipid

MetaCyc Arthro-Series-GSLs, Gala-Series-GSLs, Ganglio-Series-GSLs

Consumed in:
- H2O + H+ + Glycosphingolipids <=> Fatty-Acids + Lyso-Glycosphingolipids (rxn18165, EC 3.5.1.69)
- H2O + Glycosphingolipids <=> Fatty-Acids (rxn43112, EC 3.5.1.69)